Relations of Homo sapiens TPK1 in HumanCyc, through Pathway Commons
The pairs below are inferred automatically from reactions and complexes. Any citations are for those, not for the pair itself.

TPK1 catalyses a step that follows the step catalysed by SLC19A2 [PMID 10391221, 10391222, 10391223, 11342111, 11342117, 11435118 and 4 more].
TPK1 catalyses a step that precedes the step catalysed by AK1; AK2 [PMID 5484814, 6182143, 11342111, 11342117, 11435118]; AK3; AK4; AK5 [PMID 10215863]; AK7; AK8; AMPD1 [PMID 1429593, 9857047, 11342111, 11342117, 11435118]; AMPD2 [PMID 1429593, 7646062, 9857047, 11342111, 11342117, 11435118 and 1 more]; AMPD3 [PMID 1429593, 9857047, 11342111, 11342117, 11435118]; NT5C1A [PMID 8967393, 11133996]; NT5C1B [PMID 11342111, 11342117, 11435118, 11690631, 12750059]; NT5C2; NT5C3A; NT5E.